MNXR195178: laccase

Reaction: 1,4-phenylenediamine (MNXM13847) + O2 (MNXM735438) = Acceptor (MNXM8975) + 2 H2O (WATER)
Not balanced or not checked.
Compounds:
- 1,4-phenylenediamine (MNXM13847; chebi:51403), C6H8N2, charge 0, SMILES NC1=CC=C(N)C=C1
- O2 (MNXM735438; chebi:15379), O2, charge 0, SMILES O=O
- Acceptor (MNXM8975; keggC:C00028)
- H2O (WATER; mnx:WATER), H2O, charge 0, SMILES [H]O[H]
EC numbers: 1.10.3.2 (laccase)

The same reaction in each source database:
- SABIO-RK 15794: O2 + p-Phenylenediamine = 2 H2O + Oxidized donor
